RHEA:30203: bis(5'-nucleosyl)-tetraphosphatase (symmetrical)

Enzyme classification: EC 3.6.1.41, bis(5'-nucleosyl)-tetraphosphatase (symmetrical)
Equation: P(1),P(4)-bis(5'-guanosyl) tetraphosphate + H2O = 2 GDP + 2 H(+)
Left side:
- P(1),P(4)-bis(5'-guanosyl) tetraphosphate [P1,P4-bis(5'-guanosyl) tetraphosphate(4−)]: CHEBI:57553; formula C20H24N10O21P4, charge -4; SMILES Nc1nc2c(ncn2[C@@H]2O[C@H](COP(=O)([O-])OP(=O)([O-])OP(=O)([O-])OP(=O)([O-])OC[C@H]3O[C@@H](n4cnc5c(=O)[nH]c(N)nc54)[C@H](O)[C@@H]3O)[C@@H](O)[C@H]2O)c(=O)[nH]1
- H2O [water]: CHEBI:15377; formula H2O, charge 0; SMILES O
Right side:
- 2 x GDP [GDP(3−)]: CHEBI:58189; formula C10H12N5O11P2, charge -3; SMILES Nc1nc2c(ncn2[C@@H]2O[C@H](COP(=O)([O-])OP(=O)([O-])[O-])[C@@H](O)[C@H]2O)c(=O)[nH]1
- 2 x H(+) [hydron]: CHEBI:15378; formula H, charge 1; SMILES [H+]
Reaction SMILES (left to right): NC1=NC2=C(N=CN2[C@@H]2O[C@H](COP(=O)([O-])OP(=O)([O-])OP(=O)([O-])OP(=O)([O-])OC[C@H]3O[C@@H](N4C=NC5=C4N=C(N)NC5=O)[C@H](O)[C@@H]3O)[C@@H](O)[C@H]2O)C(=O)N1.[H]O[H]>>NC1=NC2=C(N=CN2[C@@H]2O[C@H](COP(=O)([O-])OP(=O)([O-])[O-])[C@@H](O)[C@H]2O)C(=O)N1.NC1=NC2=C(N=CN2[C@@H]2O[C@H](COP(=O)([O-])OP(=O)([O-])[O-])[C@@H](O)[C@H]2O)C(=O)N1.[H+].[H+]
Status: approved, chemically balanced.

Literature: PMID:6317672
